MNXR174174: asparagine-keto acid aminotransferase

Reaction: a proteinogenic amino acid (MNXM1075) + 2-oxosuccinamate (MNXM1091726) = L-asparagine (MNXM1107821) + 2-Oxo-carboxylates (MNXM481104)
Not balanced or not checked.
Compounds:
- a proteinogenic amino acid (MNXM1075; metacycM:Amino-Acids-20), C2H4NO2*, charge 0, SMILES [*][C@H]([NH3+])C(=O)[O-]
- 2-oxosuccinamate (MNXM1091726; chebi:57735), C4H4NO4, charge -1, SMILES NC(=O)CC(=O)C(=O)[O-]
- L-asparagine (MNXM1107821; chebi:58048), C4H8N2O3, charge 0, SMILES NC(=O)C[C@H]([NH3+])C(=O)[O-]
- 2-Oxo-carboxylates (MNXM481104; seedM:cpd21904), C2O3*, charge -1, SMILES [*]C(=O)C(=O)[O-]
EC numbers: 2.6.1.14 (asparagine--oxo-acid transaminase)

The same reaction in each source database:
- ModelSEED rxn17651 (asparagine-keto acid aminotransferase; 2.6.1.14-RXN.c; L-asparagine:2-oxo-acid aminotransferase; asparagine-oxo-acid transaminase): L-Asparagine + 2-Oxo-carboxylates = 2-Oxosuccinamate + Amino-Acids-20
